Organism: Teredinibacter turnerae (strain ATCC 39867 / T7901)

Sub-pathway: L-seryl-tRNA(Sec) from L-serine and tRNA(Sec)
Step 1 of 1: Serine--tRNA ligase, gene serS (TERTU_1973), UniProt C5BIK4, EC 6.1.1.11
  tRNA(Ser) + L-serine + ATP = L-seryl-tRNA(Ser) + AMP + diphosphate + H(+) [RHEA:12292]
  tRNA(Sec) + L-serine + ATP = L-seryl-tRNA(Sec) + AMP + diphosphate + H(+) [RHEA:42580]
  Location: Cytoplasm
  Function: Catalyzes the attachment of serine to tRNA(Ser). Is also able to aminoacylate tRNA(Sec) with serine, to form the misacylated tRNA L-seryl-tRNA(Sec), which will be further converted into selenocysteinyl-tRNA(Sec).
  Evidence for the pathway: by sequence model

Pathway: selenocysteinyl-tRNA(Sec) biosynthesis (aminoacyl-trna biosynthesis) in Teredinibacter turnerae (strain ATCC 39867 / T7901).
